Alx4 (MGI:MGI:108359)
Organism: Mus musculus
Type: Gene Ontology causal activity model

Annotated activities:
- Alx4 has DNA-binding transcription factor activity [direct assay: PMID 11696550]
- Alx4 acts causally upstream of or within anterior/posterior pattern specification (occurs in foot) [mutant phenotype: PMID 9847249]
- Alx4 acts causally upstream of or within anterior/posterior pattern specification (occurs in hand) [genetic interaction: PMID 9847249]
- Alx4 acts causally upstream of or within roof of mouth development (results in development of secondary palate) [genetic interaction: PMID 9847249]
- Alx4 acts causally upstream of or within post-embryonic development [mutant phenotype: PMID 9268572]
- Alx4 acts causally upstream of or within pattern specification process (occurs in foot) [genetic interaction: PMID 11641221]
- Alx4 acts causally upstream of or within skeletal system morphogenesis [mutant phenotype: PMID 9374397]
- Alx4 acts causally upstream of or within regulation of transcription by RNA polymerase II (input Ncam1) [direct assay: PMID 11696550]
- Alx4 acts causally upstream of or within embryonic skeletal system morphogenesis [genetic interaction: PMID 11641221]
- Alx4 acts causally upstream of or within embryonic forelimb morphogenesis (results in morphogenesis of hand) [genetic interaction: PMID 11641221]
- Alx4 acts causally upstream of or within positive regulation of transcription by RNA polymerase II [genetic interaction: PMID 9847249]
- Alx4 acts causally upstream of or within muscle organ development (results in development of pectoral girdle and thoracic body wall muscle) [mutant phenotype: PMID 9374397]
- Alx4 acts causally upstream of or within regulation of apoptotic process (occurs in fronto-nasal process) [genetic interaction: PMID 11641221]
- Alx4 acts causally upstream of or within digestive tract development [mutant phenotype: PMID 9268572]
- Alx4 acts causally upstream of or within limb morphogenesis [genetic interaction: PMID 9847249]
- Alx4 acts causally upstream of or within embryonic hindlimb morphogenesis (results in morphogenesis of foot) [genetic interaction: PMID 11641221]
- Alx4 acts causally upstream of or within anterior/posterior pattern specification (occurs in limb digit) [mutant phenotype: PMID 9374397]
- Alx4 acts causally upstream of or within embryonic digit morphogenesis [genetic interaction: PMID 9272948]
- Alx4 acts causally upstream of or within pattern specification process (occurs in hand) [genetic interaction: PMID 11641221]
- Alx4 has protein binding; input Alx1 [physical interaction: PMID 9847249]
- Alx4 has protein binding [physical interaction: PMID 9786416]
- Alx4 has protein binding; input Lef1 [physical interaction: PMID 11696550]
- Alx4 has sequence-specific DNA binding [direct assay: PMID 9786416]
Other statements:
- Alx4 (located in nucleus (part of embryo)) [direct assay: PMID 9374397]
- Alx4 (located in nucleus) [direct assay: PMID 9786416]
- Alx4 (part of transcription regulator complex) [direct assay: PMID 9847249]